PPAR signaling pathway is significantly altered by 1A,25(OH)2D3 treatment on dpf 6 [120-h 1A,25(OH)2D3 treatment]
Research Resource: Whole Transcriptome RNA Sequencing Detects Multiple 1α,25-Dihydroxyvitamin D3-Sensitive Metabolic Pathways in Developing Zebrafish. Theodore A. Craig, et al. Mol Endocrinol. 2012 Sep;26(9):1630-1642. PMC3434529, F2

PPAR signaling pathway is significantly altered by 1α,25(OH)2D3 treatment on dpf 6 [120-h 1α,25(OH)2D3 treatment]. RNAs increased after 1α,25(OH)2D3 treatment (compared with vehicle) are indicated by red up arrows, and RNAs decreased after 1α,25(OH)2D3 treatment are indicated by blue down arrows. RXR, Retinoid X receptor; UCP, uncoupling protein; VLDL, very-low density lipoprotein.
